Type: synthetic organic, approved drug

Targets:
DAT [SLC6A3] (inhibitor, inhibition, non-selective; pKd 6.0; human; PMID 9871604)
NET [SLC6A2] (inhibitor, inhibition, non-selective; pKd 8.7; human; PMID 9871604)
SERT [SLC6A4] (inhibitor, inhibition, non-selective; pKd 8.1; human; PMID 9871604)

Ligand: atomoxetine